# 3-(4-hydroxy-3-prenylphenyl)pyruvate:oxygen 1,2-oxidoreductase (4-hydroxy-3-prenylmandelate-forming)
KEGG reaction R06758

## Equation
3-Dimethylallyl-4-hydroxyphenylpyruvate + Oxygen <=> 3-Dimethylallyl-4-hydroxymandelic acid + CO2

## Compounds
Oxygen (C00007, O2)
CO2 (C00011, CO2)
3-Dimethylallyl-4-hydroxyphenylpyruvate (C12456, C14H16O4)
3-Dimethylallyl-4-hydroxymandelic acid (C12457, C13H16O4)

## Substrate-product pairs
3-Dimethylallyl-4-hydroxyphenylpyruvate / 3-Dimethylallyl-4-hydroxymandelic acid (RC01471)

## Pathways
Novobiocin biosynthesis (map00401)
Biosynthesis of secondary metabolites (map01110)

## Enzymes
4-hydroxy-3-prenylphenylpyruvate oxygenase (EC 1.13.11.83)

## Orthologs
4-hydroxy-3-prenylphenylpyruvate oxygenase / 4-hydroxy-3-prenylbenzoate synthase (novR, cloR, K12708)

## Cross-references
RHEA: 52911
